MNXR172537: phosphinothricin acetyltransferase

Reaction: N-Acetyldemethylphosphinothricin (MNXM1099988) + CoA (MNXM727276) = Demethylphosphinothricin (MNXM1099989) + acetyl-CoA (MNXM1104266)
Not balanced or not checked.
Compounds:
- N-Acetyldemethylphosphinothricin (MNXM1099988; sabiorkM:30566)
- CoA (MNXM727276; chebi:57287), C21H32N7O16P3S, charge -4, SMILES CC(C)(COP(=O)([O-])OP(=O)([O-])OC[C@H]1O[C@@H](N2C=NC3=C2N=CN=C3N)[C@H](O)[C@@H]1OP(=O)([O-])[O-])[C@@H](O)C(=O)NCCC(=O)NCCS
- Demethylphosphinothricin (MNXM1099989; sabiorkM:30567)
- acetyl-CoA (MNXM1104266; chebi:57288), C23H34N7O17P3S, charge -4, SMILES CC(=O)SCCNC(=O)CCNC(=O)[C@H](O)C(C)(C)COP(=O)([O-])OP(=O)([O-])OC[C@H]1O[C@@H](N2C=NC3=C2N=CN=C3N)[C@H](O)[C@@H]1OP(=O)([O-])[O-]
EC numbers: 2.3.1.183 (phosphinothricin acetyltransferase)

The same reaction in each source database:
- SABIO-RK 14703: Acetyl-CoA + Demethylphosphinothricin = Coenzyme A + N-Acetyldemethylphosphinothricin
